MNXR178303: RXN-9121.c

Reaction: robustaquinone B (MNXM81039) = robustaquinone D (MNXM81041)
Not balanced or not checked.
Compounds:
- robustaquinone B (MNXM81039; metacycM:CPD-9616), C17H14O6, charge 0, SMILES COC1=CC2=C(C=C1OC)C(=O)C1=C(C2=O)C(O)=CC(C)=C1O
- robustaquinone D (MNXM81041; metacycM:CPD-9618), C16H12O5, charge 0, SMILES COC1=CC2=C(C=C1O)C(=O)C1=C(C=CC(C)=C1O)C2=O

The same reaction in each source database:
- ModelSEED rxn28439 (RXN-9121.c): 1,7-dihydroxy-6-methoxy-2-methylanthraquinone = 1-hydroxy-6,7-dimethoxy-2-methylanthraquinone
